Pathway figure: Molecular mechanisms of exercise contributing to tissue regeneration
Paper: Molecular mechanisms of exercise contributing to tissue regeneration. Jibao Chen, et al. Signal Transduct Target Ther. 2022;7:383. PMC9709153, F6
Possible Homo sapiens genes, matched automatically to the figure's text: TIMP3, PTEN, MTOR, SIRT1, CCND1, BCL2, HIPK1, CYTOR, DCHS2, MIR1-1, HDAC4, SRF, TEAD1, ATF7, MIR23A, SMAD3, SOST, AGPAT1
Possible Mus musculus genes, matched automatically to the figure's text: Timp3, Pten, Mtor, Sirt1, Ccnd1, Bcl2, Hipk1, Dchs2, Hdac4, Srf, Tead1, Atf7, Mir23a, Smad3, Sost, Agpat1

Caption: Noncoding RNA regulating the exercise-induced regeneration. Exercise induces many noncoding RNAs in the regulation of physiological response. MiR-17-3p acts as the upstream of PTEN by inhibiting TIMP3, promoting cardiomyocyte proliferation and hypertrophy through Akt/mTOR pathway. Another two miRNAs, miR-26, and miR-16, also involve in the Akt/mTOR pathway. ADAR2 inhibits miR-34a, targeting SIRT1, CyclinD1, and Bcl2 and leading to cardiomyocyte proliferation. Exercise-induced miR-222 decreases the expression of HIPK1, promoting cardiomyogenesis. Furthermore, miR-1 and miR-133 promote myogenesis via inhibiting HDAC4 and SRF, respectively. MiR-122-5p can promote angiogenesis through AGPAT1 pathway. Additionally, miR-27a-5p upregulates the expression of SOST to achieve osteogenesis. Of note, miR-21 and miR-199a-3p are also regulated by exercise, which is involved in PTEN/Akt signaling pathway. While miR-135a-5p promotes neurogenesis via inhibiting IP3 pathway. Exercise also modulates the effect of lncRNA on tissue regeneration. LncRNA CYTOR can achieve myogenesis through sequestering Tead1. LncExACT1 induces pathological myocardial hypertrophy, which is downregulated by exercise. While lncRNA CPhar promotes cardiomyogenesis through decreasing ATF7 by sequestering C/EBPβ. Created with BioRender
